Acetyl-CoA biosynthesis in Bacteroides fragilis (strain ATCC 25285 / DSM 2151 / CCUG 4856 / JCM 11019 / LMG 10263 / NCTC 9343 / Onslow / VPI 2553 / EN-2)

Class: Metabolic intermediate biosynthesis

Sub-pathway: acetyl-CoA from acetate
Step 1 of 2: Acetate kinase, gene ackA (BF0424), UniProt Q5LI41, EC 2.7.2.1
  acetate + ATP = acetyl phosphate + ADP [RHEA:11352]
  Cofactors: Mg(2+), Mn(2+)
  Location: Cytoplasm
  Function: Catalyzes the formation of acetyl phosphate from acetate and ATP. Can also catalyze the reverse reaction.
  Evidence for the pathway: by sequence model
